Dexmedetomidine
Canis lupus familiaris, Comparative Toxicogenomics Database, MeSH D020927

Dexmedetomidine affects the activity of:
- NISCH (PMID 7486159)

Effects on cell and tissue processes:
- Dexmedetomidine results in increased positive regulation of urine volume, in Cardiovascular System (PMID 19468631)
- Dexmedetomidine results in increased regulation of blood pressure, in Cardiovascular System (PMID 8949826)
- Dexmedetomidine inhibits the reaction [Cocaine results in increased regulation of heart rate], in Cardiovascular System (PMID 7802267)
- Dexmedetomidine results in decreased regulation of heart rate, in Heart (PMID 8949826)
- Dexmedetomidine results in decreased regulation of heart rate, in Cardiovascular System (PMID 19468631)
